# O-Demethyl-N-demethyl-staurosporine
KEGG compound C21128
Also called: 3'-O-Demethyl-4'-N-demethyl-staurosporine

Properties:
- Formula: C26H22N4O3
- Exact mass: 438.1692
- Mol weight: 438.48

Reactions:
- Holyrine A <=> O-Demethyl-N-demethyl-staurosporine (R11123)
- O-Demethyl-N-demethyl-staurosporine <=> 3'-Demethylstaurosporine (R11129)

Pathways:
- Staurosporine biosynthesis (map00404)
- Metabolic pathways (map01100)
- Biosynthesis of secondary metabolites (map01110)

Modules:
- Staurosporine biosynthesis, tryptophan => staurosporine (M00805)

Cross-references:
- PubChem: 312642097
- ChEBI: 190756
